SynGO synapse annotation of Lrfn5
GO-CAM causal activity model. Organism: Rattus norvegicus.
Rationale: LRFN5 was enriched in postsynaptic density fractions. 15/01/2018 Pim - LRFN5 displays a (low affinity) interaction with the PSD-95 protein (Fig.4H) - Based on the known transmembrane topology of the protein, the "integral component of ... membrane" term was chosen.. Experimental description: Figure legend fig 4D. Enrichment of SALM3 and SALM5 proteins in postsynaptic (PSD) fractions of adult rat brain (6 weeks).

Annotated activities:
1. activity of Lrfn5 [PMID 20410109]
   occurs in: postsynaptic density membrane (part of brain) [PMID 20410109]

Gene products: Lrfn5